# Hand-foot-genital syndrome
KEGG disease H00460
Category: Congenital malformation

Hand-foot-genital syndrome is very rare dominantly inherited condition affecting the development of the limbs and genitourinary tract.

Genes:
HOXA13 (homeobox A13)

Classification:
Human diseases in ICD-11 classification > 20 Developmental anomalies > Multiple developmental anomalies or syndromes > LD2F  Syndromes with multiple structural anomalies, without predominant body system involvement

Cross-references:
ICD-11: LD2F.1Y
MeSH: C535627
OMIM: 140000

References:
Brison N et al. Limb skeletal malformations - what the HOX is going on? Eur J Med Genet 55:1-7 (2012) doi:10.1016/j.ejmg.2011.06.003
Goodman FR et al. Novel HOXA13 mutations and the phenotypic spectrum of hand-foot-genital syndrome. Am J Hum Genet 67:197-202 (2000) doi:10.1086/302961
